EC 3.2.1.108: lactase (BRENDA) (part 1 of 2)
KEGG pathways: Galactose metabolism; Starch and sucrose metabolism
MetaCyc pathways: cellulose degradation I (cellulosome); cellulose degradation II (fungi); cyclobis-(1rarr6)-alpha-nigerosyl degradation; daidzein conjugates interconversion; daidzin and daidzein degradation; genistein conjugates interconversion; lactose degradation III; rutin degradation (plants)
BRENDA pathways: cellulose degradation; metabolism of disaccharids

Protein in Homo sapiens: studied in [Jacob 2000, Skovbjerg 1981, Skovbjerg 1982, Schlegel-Haueter 1972, Jacob 2002, Lewinsky 2005, Beau 2007, Kuokkanen 2006, Bernardes-Silva Carlos Felip 2007, Tamura 2008, Imtiaz  2007, Karas-Kuzelicki 2008, Behrendt 2009, Khabarova 2009, Koek 2010, Ingram 2009, Khabarova 2010, Kuchay 2011]; LCT (P09848) [Torniainen 2009, Diekmann 2017a, Diekmann 2017b]
Natural substrates and products in Homo sapiens: lactose + H2O -> D-galactose + D-glucose (the nuclear transcription factor Oct-1 binds to the T variant at position -13910 upstream of the lactase gene and enhances transcription of the lactase gene) [Lewinsky 2005]; lactose + H2O -> D-glucose + D-galactose (rotavirus RRV infection affects the lactose metabolism of enterocytes in the intestine, overview) [Beau 2007]; lactose + H2O -> D-galactose + D-glucose [Beau 2007, Kuokkanen 2006, Bernardes-Silva Carlos Felip 2007, Tamura 2008, Imtiaz  2007]
Substrates and products in Homo sapiens: cellobiose + H2O -> 2 beta-D-glucose (14% of the activity with lactose) [Skovbjerg 1981, Skovbjerg 1982]; cellulose + H2O -> beta-D-glucose [Skovbjerg 1981]; gentiobiose + H2O -> 2 beta-D-glucose (0.7% of the activity with lactose) [Skovbjerg 1981]; lactose + H2O -> D-glucose + D-galactose [Skovbjerg 1981, Skovbjerg 1982, Schlegel-Haueter 1972, Beau 2007]; o-nitrophenyl-beta-galactoside + H2O -> o-nitrophenol + beta-D-galactose (17% of the activity with lactose) [Skovbjerg 1981]; p-nitrophenyl-beta-galactoside + H2O -> p-nitrophenol + beta-D-galactose (13% of the activity with lactose) [Skovbjerg 1981]; p-nitrophenyl-beta-glucoside + H2O -> p-nitrophenol + beta-D-glucose (10% of the activity with lactose) [Skovbjerg 1981]; phenyl-beta-galactoside + H2O -> phenol + beta-D-galactose (0.1% of the activity with lactose) [Skovbjerg 1981]; phlorizin + H2O -> phloretin + D-glucose (22% of the activity with lactose) [Skovbjerg 1981]; cellotetraose + 3 H2O -> 4 beta-D-glucose (9% of the activity with lactose) [Skovbjerg 1982]; cellotriose + H2O -> 3 D-glucose (14% of the activity with lactose) [Skovbjerg 1982]; cellulose + H2O -> beta-D-glucose (0.1% of the activity with lactose) [Skovbjerg 1982]; phlorizin + H2O -> phloretin + D-glucose [Skovbjerg 1982, Schlegel-Haueter 1972]; lactose + H2O -> D-galactose + D-glucose (37°C, 2h) [Behrendt 2009]; phlorizin -> phloretin + D-glucose (37°C, 2h) [Behrendt 2009]; lactose + H2O -> D-galactose + D-glucose [Kuchay 2011]
Activators (+) in Homo sapiens: determination of disaccharidase activities in intestinal biopsy samples show a highly significant correlation between lactase activity and the T/G-13915 genotype [Imtiaz  2007]
Inhibitors (-) in Homo sapiens: phlorizin [Skovbjerg 1981, Skovbjerg 1982]; Tris (competitive) [Skovbjerg 1981, Skovbjerg 1982]; rotavirus impairs lactase enzymatic activity by an NSP4-dependant mechanism in brush border of human enterocyte-like Caco-2 cells, the infected brush border membranes show an enzyme with altered kinetics, overview [Beau 2007]; NSP4 (impairment of lactase activity observed during rotavirus infection results from an inhibitory action of the secreted non-structural rotavirus protein NSP4) [Beau 2007]
KM in Homo sapiens: 0.44 mM for phlorizin [Skovbjerg 1981]; 4.4 mM for cellobiose [Skovbjerg 1981]; 21 mM for lactose [Skovbjerg 1981, Schlegel-Haueter 1972]; rotavirus infection decreases Vmax of LPH, overview [Beau 2007]; 28.9 mM for lactose (PPH from RRV-infected cells) [Beau 2007]; 30 mM for lactose (LPH from uninfected cells) [Beau 2007]
Specific activity in Homo sapiens: 32 µmol/min/mg [Skovbjerg 1981]; 0.00164 µmol/min/mg (non-infected cells, lactase enzyme activity in cell homogenates) [Beau 2007]; 0.00167 µmol/min/mg (rhesus monkey rotavirus-, RRV, infected cells, lactase enzyme activity in cell homogenates) [Beau 2007]; 0.00219 µmol/min/mg (rhesus monkey rotavirus-, RRV, infected cells, lactase enzyme activity in brush border-enriched fraction) [Beau 2007]; 0.00344 µmol/min/mg (non-infected cells, lactase enzyme activity in brush border-enriched fraction) [Beau 2007]; 0.00359 µmol/min/mg (UV, psoralen-inactivated RRV infected cells, lactase enzyme activity in brush border-enriched fraction) [Beau 2007]; 0.002 µmol/min/mg (mutant S218fsX224, mean lactase activity) [Kuokkanen 2006]; 0.0021 µmol/min/mg (mutant Y1390X, mean lactase activity) [Kuokkanen 2006]; 0.003 µmol/min/mg (mutant G1363S, mean lactase activity) [Kuokkanen 2006]; 0.005 µmol/min/mg (mutant Q268H, mean lactase activity) [Kuokkanen 2006]; 0.005 µmol/min/mg (mutant S1666fsX1722, mean lactase activity) [Kuokkanen 2006]; 20% enzyme activity of mutant G1363S after incubation at 20°C for 22h [Behrendt 2009]; enzymatic activity of mutant G1363S below detection line [Behrendt 2009]
Localisation in Homo sapiens: brush border [Beau 2007, Behrendt 2009]; brush border (associated) [Beau 2007]; endoplasmic reticulum (misfolded mutation G1363S) [Behrendt 2009]; endoplasmic reticulum [Diekmann 2017a]; membrane [Diekmann 2017a, Diekmann 2017b]
Source tissue in Homo sapiens: small intestine [Skovbjerg 1981, Skovbjerg 1982, Schlegel-Haueter 1972, Lewinsky 2005, Behrendt 2009]; Caco-2 cell [Beau 2007]; Caco-2 cell (fully differentiated, intestinal enterocyte-like cells) [Beau 2007]; enterocyte (predominantly at the apical membrane) [Beau 2007]; intestine (intestinal cells that hydrolyse lactose) [Beau 2007]; gastrointestinal tract [Kuokkanen 2006, Bernardes-Silva Carlos Felip 2007]; intestinal mucosa [Kuokkanen 2006]; intestine [Tamura 2008]; peripheral blood [Torniainen 2009, Karas-Kuzelicki 2008]; blood [Khabarova 2009]; small intestine (brush border membrane of small intestine) [Kuchay 2011]; intestinal epithelium [Diekmann 2017a, Diekmann 2017b]
Post-translational modification in Homo sapiens: glycoprotein (processing of enzyme to a complex glycosylated protein increases in presence of pro-region) [Jacob 2002]; proteolytic modification (pro-enzyme is cleaved in trans-Golgi network between Arg734 and Leu735, pro-region of enzyme is an intramolecular chaperone, analysis of processing and folding) [Jacob 2002]; glycoprotein (existence of two forms of brush border membrane-associated LPH, as N-glycosylated molecule and N- and O-glycosylated molecule) [Beau 2007]; glycoprotein (two forms of brush border membrane-associated LPH are known, an N-glycosylated, and an N- and O-glycosylated molecule) [Beau 2007]; proteolytic modification (human LPH is synthesized as a precursor pro-LPH molecule, pro-LPH undergoes proteolytic cleavage to yield mature LPH by a trypsin-like protease that occurs intracellularly) [Beau 2007]; glycoprotein (the polypeptide stretch in domain II between L735-R868 harbors a unique N-glycosylation site that is responsible for lactase phlorizin-hydrolase retention in the endoplasmic reticulum via association with calnexin and facilitates proper folding of domains I and III before ER exit of lactase phlorizin-hydrolase. A similar N-glycosylation site in domain IV shows comparable effects on the trafficking of lactase phlorizin-hydrolase-derived molecules) [Diekmann 2017a]; glycoprotein (membrane anchored type I glycoprotein) [Diekmann 2017b]
Variants in Homo sapiens: D1711N (introduction of potential N-glycosilation site, no enzymic activity, probably due to altered protein folding pattern and reduced dimerization efficiency) [Jacob 2000]; I1697N (introduction of potential N-glycosilation site, no enzymic activity, probably due to altered protein folding pattern and reduced dimerization efficiency) [Jacob 2000]; P1743S (introduction of potential N-glycosilation site, no enzymic activity, probably due to altered protein folding pattern and reduced dimerization efficiency) [Jacob 2000]; G1363S (congential lactase deficiency, CLD, mutation, DNA mutation c.4087G->A, genotype compound heterozygote for Y1390X) [Kuokkanen 2006]; Q268H (congential lactase deficiency, CLD, mutation, DNA mutation c.804G->C, genotype compound heterozygote for Y1390X) [Kuokkanen 2006]; S1666fsX1722 (congential lactase deficiency, CLD, mutation, DNA mutation c.4998_5001delTGAG, genotype compound heterozygote for Y1390X) [Kuokkanen 2006]; S218fsX224 (congential lactase deficiency, CLD, mutation, DNA mutation c.653_654delCT, genotype compound heterozygote for Y1390X) [Kuokkanen 2006]; Y1390X (congential lactase deficiency, CLD, mutation, DNA mutation c.4170T->A, genotype homozygote) [Kuokkanen 2006]; E1612X (results in congenital lactase deficiency) [Torniainen 2009]; G1363S (results in congenital lactase deficiency) [Torniainen 2009]; R1587H (results in congenital lactase deficiency) [Torniainen 2009]; S688P (results in congenital lactase deficiency) [Torniainen 2009]; Y1390X (results in congenital lactase deficiency) [Torniainen 2009]; CT13910, high lactase genotype [Karas-Kuzelicki 2008]; TT13910, high lactase genotype [Karas-Kuzelicki 2008]; G1363S (misfolded, rest in endoplasmatic reticulum, congenital lactase deficiency, temperature sensitive) [Behrendt 2009]; C/C-13910, less enzyme activity, lactase non-persistence, adult type hypolactasia [Khabarova 2009]; C/T-13910, less enzyme activity, lactase persistence [Khabarova 2009]; T/T-13910, less enzyme activity, lactase persistence [Khabarova 2009]; the enzyme without domain II (LPHDELTA2) is normally transported along the secretory pathway, but does not dimerize nor is enzymatically active [Diekmann 2017a]; removal of domain I (LPHDELTA1) results in a malfolded ER-localized protein. Enzyme without domain II (LPHDELTA2) is normally transported along the secretory pathway, but does not dimerize nor is enzymatically active. The lactase activity is not detectable in LPHDELTA1 and LPHDELTA2. Phlorizin hydrolase activity is only detectable in LPHDELTA2, albeit at substantially reduced levels of 4.3% [Diekmann 2017b]
Subunits in Homo sapiens: region LAC236 between R1647 and T1882 is implicated in the dimerization process of pro-enzyme [Jacob 2000]; dimer (2 * 160000, SDS-PAGE) [Skovbjerg 1981, Skovbjerg 1982]; homodimer (2* 145000) [Behrendt 2009]; x * 140000, SDS-PAGE [Kuchay 2011]
Molecular weight in Homo sapiens: 160000 Da (2 * 160000, SDS-PAGE) [Skovbjerg 1981, Skovbjerg 1982]; 280000 Da (hydrophilic enzyme form, gel filtration) [Skovbjerg 1981]; 320000 Da (amphiphilic enzyme form, gel filtration) [Skovbjerg 1981]; 320000 Da [Skovbjerg 1982]; 130000 Da (molecular mass after N-glycosidase F treatment of LPH) [Beau 2007]; 130000 Da (N-glycosylated LPH, gel filtration) [Beau 2007]; 160000 Da (cleaved intestinal mature form of LPH, determinated by pulse-chase experiments) [Beau 2007]; 160000 Da (N- and O-glycosylated LPH, gel filtration) [Beau 2007]; 220000 Da (apparent molecular mass of the high-mannose LPH form, determinated by pulse-chase experiments) [Beau 2007]; 140000 Da (x * 140000, SDS-PAGE) [Kuchay 2011]
pH optimum in Homo sapiens: 5.8-6 (hydrolysis of lactose) [Skovbjerg 1981]
pH range in Homo sapiens: 5-7 (pH 5.0: about 70% of maximal activity, pH 7.0: about 65% of maximal activity) [Skovbjerg 1981]
Temperature optimum in Homo sapiens: 20 °C (restoring of enzymatic activity of misfolded mutation G1363S by expression at 20°C) [Behrendt 2009]
Stability in Homo sapiens: repeated freezing and thawing, activity declines fast [Skovbjerg 1981]
Storage in Homo sapiens: -20°C, stable for several months [Skovbjerg 1981]; 4°C, stable for several weeks [Skovbjerg 1981]
Cloning in Homo sapiens: expression in Cos-1 cells [Behrendt 2009]
Application in Homo sapiens: medicine (findings facilitate genetic testing and enable genetic counseling for congential lactase deficiency, CLD) [Kuokkanen 2006]; medicine (in irritable bowel syndrome, IBS, patients, genotyping of C/T_13910 and G/A_22018 polymorphisms predicts gastrointestinal symptoms after lactose ingestion and are a diagnostic tool for lactose intolerance) [Bernardes-Silva Carlos Felip 2007]; medicine (the T/G-13915 variant is the founder mutation of lactase persistence, the result has implications for genetic testing of adult-type hypolactasia) [Imtiaz  2007]; medicine (the C allele of the T-13910C polymorphism causing lactose intolerance is associated with lower dietary calcium intake and serum calcium levels but not with bone mineral density or fractures. The associations observed with height and vertebral area were the result of population stratification) [Koek 2010]; medicine (among 107 milk-drinking Somali camel-herders from Ethiopia, eight polymorphic sites are identified in the enhancer sequence in an intron of a neighboring gene MCM6 which modulates lactase transcription in vitro. -13915*G and -13907*G are each significantly associated with lactase persistence. Allele -14009*G has borderline association with lactase persistence, but loses significance after correction for multiple testing. Sequence diversity of the enhancer is significantly higher in the lactase persistent members of this and a second cohort compared with non-persistent members of the two groups) [Ingram 2009]; medicine (analysis of sequence variants of lactase persistence/lactase non-persistence LP/LNP in subjects originating from Northern Russia. The prevalence of the -13910C/C genotype among 148 patients was 28.4%. A G to A variant residing 13914 bp upstream from the LCT gene, -13914G/A, was identified in one participant carrying the -13910C/C genotype. The -13914G/A variant in heterozygous state is associated with increased lactase activity, suggesting that the increased lactase activity is most likely to be associated with the -13914G/A variant) [Khabarova 2010]; medicine (C/T-13910 cis-acting regulatory variant located around 14 kb upstream of lactase gene completely correlates with lactase phenotype in Indian children. The genetic testing for the C/T -13910 variant may be helpful in the diagnosis of adult-type hypolactasia in Indian children) [Kuchay 2011]
Names used in Homo sapiens: lactase-phlorizin hydrolase LPH [Lewinsky 2005]; lactase [Beau 2007, Kuokkanen 2006, Bernardes-Silva Carlos Felip 2007, Tamura 2008, Imtiaz  2007, Torniainen 2009, Karas-Kuzelicki 2008, Behrendt 2009, Khabarova 2009]; lactase-phlorizin hydrolase [Beau 2007, Diekmann 2017b]; LPH [Beau 2007, Behrendt 2009, Diekmann 2017b]; lactase phlorizin hydrolase [Behrendt 2009]; lactase-phlorozin hydrolase [Kuchay 2011]; lactase phlorizin-hydrolase [Diekmann 2017a]

Protein in Rattus norvegicus: studied in [Schlegel-Haueter 1972, Bueller 1990, Day 2003, Wilkinson 2003, West 2005, Hermida 2006, Chaudhry 2008a, Fabre 2008, Chaudhry 2008b, Naz 2011, Zhou 2014]; Sprague-Dawley rat [Kuranuki 2006, Hermida 2007, Tanaka 2008]; Lct (Q02401) [Suzuki 2015]
Natural substrates and products in Rattus norvegicus: total lactase activity increases to reach maximal levels around weaning, and remains high subsequently, enzyme activity appears to be regulated during development predominantly by transcription mechanism, while alterations during lactation, and along the proximal to distal gradient, are the result of other control mechanism [Bueller 1990]; absorption of quercetin-3-glucoside requires hydrolysis by the enzyme, absorption of quercetin-4-glucoside requires both an interaction with sodium-dependent glucose transporter and hydrolysis by the enzyme [Day 2003]; enzyme plays a major role in metabolism of glycosylated phytochemicals [Wilkinson 2003]; lactose + H2O -> D-galactose + D-glucose (in rats grown under iron deficiency lactase-phlorizin hydrolase activity was 56.8% lower compared to control rats) [West 2005]; lactose + H2O -> D-galactose + D-glucose [Hermida 2006, Kuranuki 2006, Hermida 2007, Chaudhry 2008a, Fabre 2008]; baohuoside I + H2O -> ? + D-glucose (from Yinyanghuo (Herba Epimdii, YYH) is a popular Traditional Chinese Medicine tonic for kidney-reinforcing from Epimedium koreanum Nakai herb extract) [Zhou 2014]; epimedin A + H2O -> ? + D-glucose (from Yinyanghuo (Herba Epimdii, YYH) is a popular Traditional Chinese Medicine tonic for kidney-reinforcing from Epimedium koreanum Nakai herb extract) [Zhou 2014]; epimedin B + H2O -> ? + D-glucose (from Yinyanghuo (Herba Epimdii, YYH) is a popular Traditional Chinese Medicine tonic for kidney-reinforcing from Epimedium koreanum Nakai herb extract) [Zhou 2014]; epimedin C + H2O -> ? + D-glucose (from Yinyanghuo (Herba Epimdii, YYH) is a popular Traditional Chinese Medicine tonic for kidney-reinforcing from Epimedium koreanum Nakai herb extract) [Zhou 2014]; icariin + H2O -> ? + D-glucose (from Yinyanghuo (Herba Epimdii, YYH) is a popular Traditional Chinese Medicine tonic for kidney-reinforcing from Epimedium koreanum Nakai herb extract) [Zhou 2014]; the enzyme has two distinct catalytic active sites, one for the hydrolysis of lactose and flavonoid glucosides and another, phlorizin hydrolase, for the hydrolysis of phlorizin and glucosylceramides [Zhou 2014]
Substrates and products in Rattus norvegicus: lactose + H2O -> D-glucose + D-galactose [Schlegel-Haueter 1972, Bueller 1990, Tanaka 2008]; phlorizin + H2O -> phloretin + D-glucose [Schlegel-Haueter 1972]; daidzein 7-O-beta-D-glucopyranoside + H2O -> daidzein + beta-D-glucose [Wilkinson 2003]; lactose + H2O -> D-galactose + D-glucose [West 2005, Naz 2011]; 2-O-beta-D-galactopyranosyl-D-xylose + H2O -> D-galactose + D-xylose [Hermida 2006, Hermida 2007]; 3-O-beta-D-galactopyranosyl-D-xylose + H2O -> D-galactose + D-xylose [Hermida 2006, Hermida 2007]; 4-O-beta-D-galactopyranosyl-D-xylose + H2O -> D-galactose + D-xylose [Hermida 2006, Hermida 2007]; 5-bromo-4-chloro-3-indolyl-beta-D-fucopyranoside + H2O -> ? (37°C, 1 hour, full-length lactase, mature lactase, cytosolic form of mature lactase) [Fabre 2008]; 5-bromo-4-chloro-3-indolyl-beta-D-galactopyranoside + H2O -> ? (37°C, 1 hour, only cytosolic form of mature lactase) [Fabre 2008]; fluorescein-di-beta-D-galactopyranoside + H2O -> ? (only cytosolic form of mature lactase) [Fabre 2008]; lactose + H2O -> D-galactose + D-glucose (1h, 37°C, pH 6.0) [Chaudhry 2008b]; baohuoside I + H2O -> ? + D-glucose [Zhou 2014]; epimedin A + H2O -> ? + D-glucose [Zhou 2014]; epimedin B + H2O -> ? + D-glucose [Zhou 2014]; epimedin C + H2O -> ? + D-glucose [Zhou 2014]; icariin + H2O -> ? + D-glucose [Zhou 2014]; activity by the isolated intestinal enzyme on flavonoid glucosides in descending order: icariin, epimedin A, epimedin C, epimedin B, amd baohuoside I, mass spectrometric product analysis, detailed overview [Zhou 2014]
Activators (+) in Rattus norvegicus: cortisone (administration of cortisone to 8-day-old pups augments lactase activity) [Chaudhry 2008a]
Inhibitors (-) in Rattus norvegicus: N-(n-butyl)-deoxygalactojirimycin [Wilkinson 2003]; D-glucal (40% inhibition for 4-O-beta-D-galactopyranosyl-D-xylose and 75% inhibition for 3-O-beta-D-galactopyranosyl-D-xylose at 100 mM D-glucal, no increase of inhibition above 100 mM D-glucal) [Hermida 2006]; thyroxine (administration of thyroxine to 8-day-old pups shows a decline in lactase activity) [Chaudhry 2008a]; epigallocatechin-3-gallate (inhibition by epigallocatechin-3-gallate of lactase is alleviated about 1.7fold by proline-rich proteins) [Naz 2011]; gluconolactone [Zhou 2014]
IC50 in Rattus norvegicus: 0.074 mM for epigallocatechin-3-gallate (in the absence of proline-rich protein fraction, in 1.5 mM sodium phosphate buffer (pH 6.8), at 37°C) [Naz 2011]; 0.126 mM for epigallocatechin-3-gallate (in the presence of proline-rich protein fraction, in 1.5 mM sodium phosphate buffer (pH 6.8), at 37°C) [Naz 2011]
KM in Rattus norvegicus: 21 mM for lactose [Schlegel-Haueter 1972]; 27 mM for lactose (100 mM maleate buffer pH 6.0, 37°C) [West 2005]; 8.5 mM for 3-O-beta-D-galactopyranosyl-D-xylose (100 mM sodium maleate buffer, pH 6.0, 25°C) [Hermida 2006]; 17.9 mM for lactose (100 mM sodium malaete buffer, pH 6.0, 25°C) [Hermida 2006]; 22.2 mM for 2-O-beta-D-galactopyranosyl-D-xylose (100 mM sodium maleate buffer, pH 6.0, 25°C) [Hermida 2006]; 58.8 mM for 4-O-beta-D-galactopyranosyl-D-xylose (100 mM sodium maleate buffer, pH 6.0, 25°C) [Hermida 2006]
Specific activity in Rattus norvegicus: 22 µmol/min/mg [Schlegel-Haueter 1972]; 0.0033 µmol/min/mg (rats are force-fed a low-strach diet, with thyroid hormone treatment) [Kuranuki 2006]; 0.0042 µmol/min/mg (rats are fed a low-starch diet for 7 days) [Kuranuki 2006]; 0.0058 µmol/min/mg (rats are force-fed a sucrose diet, with thyroid hormone treatment) [Kuranuki 2006]; 0.0067 µmol/min/mg (rats are fed a low-starch diet, starved for 3 days, and thyroid hormones are injected daily after the diet) [Kuranuki 2006]; 0.0083 µmol/min/mg (rats are force-fed a low-strach diet, without thyroid hormone treatment) [Kuranuki 2006]; 0.0083 µmol/min/mg (rats are force-fed a sucrose diet, without thyroid hormone treatment) [Kuranuki 2006]; 0.01 µmol/min/mg (rats are fed a high-starch diet for 7 days) [Kuranuki 2006]; 0.012 µmol/min/mg (rats are fed a low-starch diet, starved for 3 days) [Kuranuki 2006]; 0.015 µmol/min/mg (30 days old rat) [Hermida 2007]; 0.07 µmol/min/mg (18 days old rat) [Hermida 2007]; 0.172 µmol/min/mg (15 days old rat) [Hermida 2007]; 0.17 µmol/min/mg (administration of thyroxine to 8-day-old pups, activity in suckling rat intestine) [Chaudhry 2008a]; 0.27 µmol/min/mg (control) [Chaudhry 2008a]; 0.29 µmol/min/mg (administration of insuline to 8-day-old pups, activity in suckling rat intestine) [Chaudhry 2008a]; 0.36 µmol/min/mg (administration of cortisone to 8-day-old pups, activity in suckling rat intestine) [Chaudhry 2008a]; 1.46 U/g intestinal tissue, soluble lactase, after treatment of rats with cortisone [Chaudhry 2008b]; 10.96 U/g intestinal tissue, membrane bound lactase, after treatment of rats with cortisone [Chaudhry 2008b]; 12.31 U/g intestinal tissue, homogenate, after treatment of rats with cortisone [Chaudhry 2008b]; 2.37 U/g intestinal tissue, soluble lactase [Chaudhry 2008b]; 2.44 U/g intestinal tissue, soluble lactase, after treatment of rats with thyroxine [Chaudhry 2008b]; 4.82 U/g intestinal tissue, membrane bound lactase, after treatment of rats with thyroxine [Chaudhry 2008b]; 7.10 U/g intestinal tissue, homogenate, after treatment of rats with thyroxine [Chaudhry 2008b]; 7.38 U/g intestinal tissue, membrane bound lactase [Chaudhry 2008b]; 9.83 U/g intestinal tissue, homogenate [Chaudhry 2008b]
Function in Rattus norvegicus: metabolism (metabolism of ginsenosides in the intestinal flora of rats, mass spectrometric product analysis, detailed overview) [Zhou 2014]; metabolism (the enzyme is responsible for the hydrolysis of prenylated flavonoids (icariin, epimedin A, epimdin B, epimedin C, and baohuoside I) of Yinyanghuo (Herba epimdii)) [Zhou 2014]
Localisation in Rattus norvegicus: brush border [Kuranuki 2006, Chaudhry 2008b]; brush border (brush border membrane) [Chaudhry 2008a]; brush border (full-length lactase form, mature lactase form with domain III and IV) [Fabre 2008]; cytosol (water-soluble form of mature lactase with domain III and IV) [Fabre 2008]; nucleus (water-soluble form of mature lactase with domain III and IV) [Fabre 2008]; membrane [Chaudhry 2008b]; soluble [Chaudhry 2008b]
Source tissue in Rattus norvegicus: small intestine [Schlegel-Haueter 1972, Hermida 2006, Hermida 2007, Naz 2011, Zhou 2014]; small intestine (enzyme activity appears to be regulated during development predominantly by transcription mechanism, while alterations during lactation, and along the proximal to distal gradient, are the result of other control mechanism) [Bueller 1990]; jejunum [Day 2003, West 2005, Tanaka 2008]; jejunum (everted sac preparation) [Wilkinson 2003]; intestine [Kuranuki 2006, Chaudhry 2008a, Zhou 2014, Suzuki 2015]; intestinal mucosa [Hermida 2007]; small intestine epithelium [Fabre 2008]; enterocyte [Chaudhry 2008b]; IEC-6 cell [Suzuki 2015]
Post-translational modification in Rattus norvegicus: glycoprotein [Chaudhry 2008b]
Variants in Rattus norvegicus: up (thyroid and glucocorticoid hormones synergistically enhance expression of the LPH gene in CDX-2/HNF-1alphaa co-transfected IEC-6 cells) [Suzuki 2015]
Subunits in Rattus norvegicus: homodimer [Fabre 2008]
Molecular weight in Rattus norvegicus: 220000 Da (determined by SDS-PAGE and Western blot) [Chaudhry 2008a]; 220000 Da (Western blot) [Chaudhry 2008b]
pH optimum in Rattus norvegicus: 6 (activity assay) [Hermida 2007]
Temperature optimum in Rattus norvegicus: 25 °C (activity assay) [Hermida 2007]
pH stability in Rattus norvegicus: 5.5 (30% loss of activity after 0.5 min, 55% loss of activity after 120 min) [Schlegel-Haueter 1972]
Thermal stability in Rattus norvegicus: 37 °C (about 30% loss of lactase activity after 30 min) [Schlegel-Haueter 1972]; 46 °C (35 min, about 50% loss of phlorizin hydrolase activity. About 70% loss of lactase activity after 25 min) [Schlegel-Haueter 1972]
Storage in Rattus norvegicus: -20°C, stable for several months [Schlegel-Haueter 1972]
Cloning in Rattus norvegicus: expression in HuH-7 cells [Fabre 2008]; higher lactase activity and expression of LPH gene in jejunum of rat fed the high-carbohydrate/low-fat (HCT) diet compared with those fed a lowcarbohydrate/high-fat (LCT) diet is regulated at the transcription levels (nuclear run-on assay). In vitro binding of Cdx-2 to CE-LPH1 gene sequence as well as to SIF1 gene sequence is greater in rats fed a HCT diet than those fed a LCT diet [Tanaka 2008]
Application in Rattus norvegicus: medicine (absorption of quercetin-3-glucoside requires hydrolysis by the enzyme, absorption of quercetin-4-glucoside requires both an interaction with sodium-dependent glucose transporter and hydrolysis by the enzyme) [Day 2003]; medicine (enzyme plays a major role in metabolism of glycosilated phytochemicals) [Wilkinson 2003]; medicine (the use of new substrates for the measurement of lactase activity provides a new method for the noninvasive diagnosis of hypolactasia) [Hermida 2007]
Names used in Rattus norvegicus: lactase [West 2005, Kuranuki 2006, Hermida 2007, Chaudhry 2008a]; lactase phlorizin hydrolase [Hermida 2006, Chaudhry 2008b, Naz 2011, Zhou 2014]; lactase-phlorizin hydrolase [Kuranuki 2006, Chaudhry 2008a, Fabre 2008, Tanaka 2008, Suzuki 2015]; LPH [Kuranuki 2006, Chaudhry 2008a, Fabre 2008, Tanaka 2008, Chaudhry 2008b, Zhou 2014]; intestinal lactase [Fabre 2008]

References:
[Jacob 2000] Jacob, R.; Weiner, J.R.; Stadge, S.; Naim, H.Y. Additional N-glycosylation and its impact on the folding of intestinal lactase-phlorizin hydrolase (2000), J. Biol. Chem., 275, 10630-10637.
[Skovbjerg 1981] Skovbjerg, H.; Sjöström, H.; Noren, O. Purification and characterization of amphiphilic lactase/phlorizin hydrolase from human small intestine (1981), Eur. J. Biochem., 114, 653-661.
[Skovbjerg 1982] Skovbjerg, H.; Noren, O.; Sjöström, H.; Danielsen, E.M.; Enevoldsen, B.S. Further characterization of intestinal lactase/phlorizin hydrolase (1982), Biochim. Biophys. Acta, 707, 89-97.
[Schlegel-Haueter 1972] Schlegel-Haueter, S.; Hore, P.; Kerry, K.R.; Semenza, G. The preparation of lactase and glucoamylase of rat small intestine (1972), Biochim. Biophys. Acta, 258, 506-519.
[Bueller 1990] Bueller, H.A.; Kothe, M.J.C.; Goldman, D.A.; Grubman, S.A.; Sasak, W.V.; Matsudaira, P.T.; Montgomery, R.K.; Grand, R.J. Coordinate expression of lactate-phlorizin hydrolase mRNA and enzyme levels in rat intestine during development (1990), J. Biol. Chem., 265, 6978-6953.
[Day 2003] Day, A.J.; Gee, J.M.; DuPont, M.S.; Johnson, I.T.; Williamson, G. Absorption of quercetin-3-glucoside and quercetin-4'-glucoside in the rat small intestine: the role of lactase phlorizin hydrolase and the sodium-dependent glucose transporter (2003), Biochem. Pharmacol., 65, 1199-1206.
[Jacob 2002] Jacob, R.; Peters, K.; Naim, H.Y. Prosequence of human lactase-phlorizin hydrolase modulates the folding of mature enzyme (2002), J. Biol. Chem., 277, 8217-8225.
[Wilkinson 2003] Wilkinson, A.P.; Gee, J.M.; Dupont, M.S.; Needs, P.W.; Mellon, F.A.; Williamson, G.; Johnson, I.T. Hydrolysis by lactase phlorizin hydrolase is the first step in the uptake of daidzein glucosides by rat small intestine in vitro (2003), Xenobiotica, 33, 255-264.
[West 2005] West, A.R.; Oates, P.S. Decreased sucrase and lactase activity in iron deficiency is accompanied by reduced gene expression and upregulation of the transcriptional repressor PDX-1 (2005), Am. J. Physiol. Gastronintest. Liver Physiol., 289, G1108-G1114.
[Hermida 2006] Hermida, C.; Corrales, G.; Martinez-Costa, O.H.; Fernandez-Mayoralas, A.; Aragon, J.J. Noninvasive evaluation of intestinal lactase with 4-galactosylxylose: comparison with 3- and 2-galactosylxylose and optimization of the method in rats (2006), Clin. Chem., 52, 270-277.
[Lewinsky 2005] Lewinsky, R.H.; Jensen, T.G.; M?ller, J.; Stensballe, A.; Olsen, J.; Troelsen, J.T. T-13910 DNA variant associated with lactase persistence interacts with Oct-1 and stimulates lactase promoter activity in vitro (2005), Hum. Mol. Genet., 14, 3945-3953.
[Kuranuki 2006] Kuranuki, S.; Mochizuki, K.; Goda, T. Dietary sucrose enhances intestinal lactase gene expression in euthyroid rats (2006), J. Nutr. Sci. Vitaminol., 52, 347-351.
[Beau 2007] Beau, I.; Cotte-Laffitte, J.; Geniteau-Legendre, M.; Estes, M.K.; Servin, A.L. An NSP4-dependant mechanism by which rotavirus impairs lactase enzymatic activity in brush border of human enterocyte-like Caco-2 cells (2007), Cell. Microbiol., 9, 2254-2266.
[Kuokkanen 2006] Kuokkanen, M.; Kokkonen, J.; Enattah, N.S.; Ylisaukko-Oja, T.; Komu, H.; Varilo, T.; Peltonen, L.; Savilahti, E.; Jarvela, I. Mutations in the translated region of the lactase gene (LCT) underlie congenital lactase deficiency (2006), Am. J. Hum. Genet., 78, 339-344.
[Hermida 2007] Hermida, C.; Corrales, G.; Canada, F.J.; Aragon, J.J.; Fernandez-Mayoralas, A. Optimizing the enzymatic synthesis of beta-D-galactopyranosyl-D-xyloses for their use in the evaluation of lactase activity in vivo (2007), Bioorg. Med. Chem., 15, 4836-4840.
[Bernardes-Silva Carlos Felip 2007] Bernardes-Silva Carlos Felip, B.C.; Pereira Alexandre , P.A.; de Fatima Alves da Mota Glori, d.F.; Krieger Jose Eduard, K.J.; Laudanna Antonio Atili, L.A. Lactase persistence/non-persistence variants, C/T_13910 and G/A_22018, as a diagnostic tool for lactose intolerance in IBS patients (2007), Clin. Chim. Acta, 386, 7-11.
[Tamura 2008] Tamura, A.; Shiomi, T.; Hachiya, S.; Shigematsu, N.; Hara, H. Low activities of intestinal lactase suppress the early phase absorption of soy isoflavones in Japanese adults (2008), Clin. Nutr., 27, 248-253.
[Imtiaz  2007] Imtiaz , I.F.; Savilahti , S.E.; Sarnesto , S.A.; Trabzuni , T.D.; Al-Kahtani , A.K.; Kagevi , K.I.; Rashed M. , R.M.; Meyer B. , M.B.; Jarvela , J.I. The T/G 13915 variant upstream of the lactase gene (LCT) is the founder allele of lactase persistence in an urban Saudi population (2007), J. Med. Genet., 44, e89-e89.
[Chaudhry 2008a] Chaudhry, K.K.; Mahmood, S.; Mahmood, A. Hormone induced expression of brush border lactase in suckling rat intestine (2008), Mol. Cell. Biochem., 312, 11-16.
[Torniainen 2009] Torniainen, S.; Freddara, R.; Routi, T.; Gijsbers, C.; Catassi, C.; Hoeglund, P.; Savilahti, E.; Jaervelae, I. Four novel mutations in the lactase gene (LCT) underlying congenital lactase deficiency (CLD) (2009), BMC Gastroenterol., 9, 8.
[Karas-Kuzelicki 2008] Karas-Kuzelicki, N.; Pfeifer, V.; Lukac-Bajalo, J. Synergistic effect of high lactase activity genotype and galactose-1-phosphate uridyl transferase (GALT) mutations on idiopathic presenile cataract formation (2008), Clin. Biochem., 41, 869-874.
[Behrendt 2009] Behrendt, M.; Keiser, M.; Hoch, M.; Naim, H.Y. Impaired trafficking and subcellular localization of a mutant lactase associated with congenital lactase deficiency (2009), Gastroenterology, 136, 2295-2303.
[Fabre 2008] Fabre, J.W.; Salehi, S.; Eckley, L.; Sawyer, G.J.; Zhang, X.; Dong, X.; Freund, J.N. Intestinal lactase as an autologous beta-galactosidase reporter gene for in vivo gene expression studies (2008), Hum. Gene Ther., 20, 21-30.
[Tanaka 2008] Tanaka, T.; Suzuki, A.; Kuranuki, S.; Mochizuki, K.; Suruga, K.; Takase, S.; Goda, T. Higher expression of jejunal LPH gene in rats fed the high-carbohydrate/low-fat diet compared with those fed the low-carbohydrate/high-fat diet is associated with in vitro binding of Cdx-2 in nuclear proteins to its promoter regions (2008), Life Sci., 83, 122-127.
[Chaudhry 2008b] Chaudhry, K.K.; Mahmood, S.; Mahmood, A. Hormone induced changes in lactase glycosylation in developing rat intestine (2008), Mol. Cell. Biochem., 318, 183-190.
[Khabarova 2009] Khabarova, Y.A.; Torniainen, S.T.; Nurmi, H.A.; Jaervelae, I.E.; Isokoski, M.K.; Mattila, K.J. Prevalence of lactase persistent/non-persistent genotypes and milk consumption in a young population in north-west Russia (2009), World J. Gastroenterol., 15, 1849-1853.
[Koek 2010] Koek, W.; van Meurs, J.; van der Eerden, B.; Rivadeneira, F.; Zillikens, M.; Hofman, A.; Obermayer-Pietsch, B.; Lips, P.; Pols, H.; Uitterlinden, A.; van Leeuwen, J. The T-13910C polymorphism in the lactase phlorizin hydrolase gene is associated with differences in serum calcium levels and calcium intake (2010), J. Bone Miner. Res., 25, 1980-1987.
[Ingram 2009] Ingram, C.J.; Raga, T.O.; Tarekegn, A.; Browning, S.L.; Elamin, M.F.; Bekele, E.; Thomas, M.G.; Weale, M.E.; Bradman, N.; Swallow, D.M. Multiple rare variants as a cause of a common phenotype: several different lactase persistence associated alleles in a single ethnic group (2009), J. Mol. Evol., 69, 579-588.
[Khabarova 2010] Khabarova, Y.; Torniainen, S.; Savilahti, E.; Isokoski, M.; Mattila, K.; Jaervelae, I. The -13914G>A variant upstream of the lactase gene (LCT) is associated with lactase persistence/non-persistence (2010), Scand. J. Clin. Lab. Invest., 70, 354-357.
[Kuchay 2011] Kuchay, R.A.; Thapa, B.R.; Mahmood, A.; Mahmood, S. Effect of C/T -13910 cis-acting regulatory variant on expression and activity of lactase in Indian children and its implication for early genetic screening of adult-type hypolactasia (2011), Clin. Chim. Acta, 412, 1924-1930.
[Naz 2011] Naz, S.; Siddiqi, R.; Dew, T.P.; Williamson, G. Epigallocatechin-3-gallate inhibits lactase but is alleviated by salivary proline-rich proteins (2011), J. Agric. Food Chem., 59, 2734-2738.
[Zhou 2014] Zhou, J.; Chen, Y.; Wang, Y.; Gao, X.; Qu, D.; Liu, C. A comparative study on the metabolism of Epimedium koreanum nakai-prenylated flavonoids in rats by an intestinal enzyme (lactase phlorizin hydrolase) and intestinal flora (2014), Molecules, 19, 177-203.
[Diekmann 2017a] Diekmann, L.; Behrendt, M.; Amiri, M.; Naim, H.Y. Structural determinants for transport of lactase phlorizin-hydrolase in the early secretory pathway as a multi-domain membrane glycoprotein (2017), Biochim. Biophys. Acta, 1861, 3119-3128 .
[Suzuki 2015] Suzuki, T.; Mochizuki, K.; Goda, T. Thyroid and glucocorticoid hormones induce expression of lactase-phlorizin hydrolase gene in CDX-2/HNF-1alpha co-transfected IEC-6 cells (2015), J. Nutr. Sci. Vitaminol., 60, 321-327 .
[Diekmann 2017b] Diekmann, L.; Behrendt, M.; Amiri, M.; Naim, H.Y. Structural determinants for transport of lactase phlorizin-hydrolase in the early secretory pathway as a multi-domain membrane glycoprotein (2017), Biochim. Biophys. Acta Gen. Subj., 1861, 3119-3128 .